Curated chemical-gene interactions, Comparative Toxicogenomics Database
Organism: Homo sapiens

Interactions in context:
- the compound binds to and results in increased activity of PPARG protein (PMID 20307981)

Compound: Halofenate (MeSH D006218)
